neomorphine + NADP(+) = neomorphinone + NADPH + H(+)
Rhea reaction RHEA:75971

Left side:
- neomorphine [neomorphine(1+)]: CHEBI:194513; formula C17H20NO3, charge 1; SMILES C[NH+]1CC[C@@]23C4=CC[C@H](O)[C@@H]2Oc2c(O)ccc(c23)C[C@H]41
- NADP(+) [NADP(3−)]: CHEBI:58349; formula C21H25N7O17P3, charge -3; SMILES NC(=O)c1ccc[n+]([C@@H]2O[C@H](COP(=O)([O-])OP(=O)([O-])OC[C@H]3O[C@@H](n4cnc5c(N)ncnc54)[C@H](OP(=O)([O-])[O-])[C@@H]3O)[C@@H](O)[C@H]2O)c1
Right side:
- neomorphinone [neomorphinone(1+)]: CHEBI:194188; formula C17H18NO3, charge 1; SMILES C[NH+]1CC[C@@]23C4=CCC(=O)[C@@H]2Oc2c(O)ccc(c23)C[C@H]41
- NADPH [NADPH(4−)]: CHEBI:57783; formula C21H26N7O17P3, charge -4; SMILES NC(=O)C1=CN([C@@H]2O[C@H](COP(=O)([O-])OP(=O)([O-])OC[C@H]3O[C@@H](n4cnc5c(N)ncnc54)[C@H](OP(=O)([O-])[O-])[C@@H]3O)[C@@H](O)[C@H]2O)C=CC1
- H(+) [hydron]: CHEBI:15378; formula H, charge 1; SMILES [H+]
Reaction SMILES (left to right): C[NH+]1CC[C@]23C4=C5C=CC(O)=C4O[C@H]2[C@@H](O)C/C=C\3[C@H]1C5.NC(=O)C1=CC=C[N+]([C@@H]2O[C@H](COP(=O)([O-])OP(=O)([O-])OC[C@H]3O[C@@H](N4C=NC5=C4N=CN=C5N)[C@H](OP(=O)([O-])[O-])[C@@H]3O)[C@@H](O)[C@H]2O)=C1>>C[NH+]1CC[C@]23C4=C5O[C@H]2C(=O)C/C=C\3[C@H]1CC4=CC=C5O.NC(=O)C1=CN([C@@H]2O[C@H](COP(=O)([O-])OP(=O)([O-])OC[C@H]3O[C@@H](N4C=NC5=C4N=CN=C5N)[C@H](OP(=O)([O-])[O-])[C@@H]3O)[C@@H](O)[C@H]2O)C=CC1.[H+]
Status: approved, chemically balanced.
Cross-references: MetaCyc RXN-23591

Enzymes curated in Swiss-Prot (5 proteins, 1 organisms):
- Papaver somniferum (Opium poppy): COR1.5, NADPH-dependent codeinone reductase 1-5 (B9VRJ2; physiological direction right-to-left; experimental; PMID:29779229); COR1.4, NADPH-dependent codeinone reductase 1-4 (Q9SQ67; physiological direction right-to-left; experimental; PMID:29779229); COR1.3, NADPH-dependent codeinone reductase 1-3 (Q9SQ68; physiological direction right-to-left; experimental; PMID:29779229); COR1.2, NADPH-dependent codeinone reductase 1-2 (Q9SQ69; physiological direction right-to-left; experimental; PMID:29779229); COR1.1, NADPH-dependent codeinone reductase 1-1 (Q9SQ70; physiological direction right-to-left; experimental; PMID:29779229)

Literature: PMID:29779229
